Regulon: FNR regulon
Organism: Escherichia coli K-12 MG1655
Source: RegulonDB 14.5 (part 1 of 2)
Regulator type: transcription factor
Targets: 324 genes (202 activated, 105 repressed, 17 both)
Site symmetry: inverted-repeat
Sequences: binding site in capitals, flanks in lower case
FNR is the primary transcriptional regulator that mediates the transition from aerobic to anaerobic growth through the regulation of hundreds of genes. Generally, this protein activates genes involved in anaerobic metabolism and represses genes involved in aerobic metabolism . FNR also regulates the transcription of many genes with other functions, such as acid resistance, chemotaxis, cell structure, and molecular biosynthesis, among others . The cellular concentration of FNR is similar under both anaerobic and aerobic growth , but its activity is regulated directly by oxygen. A binding signature from FNR was observed only in low oxygen conditions . Under anaerobiosis, FNR acquires a [4Fe-4S] cluster that causes a conformational change and dimerization of the protein that causes it to become activated .
Encoded by: fnr
Also called: OssA; NirR; NirA; OxrA; Fnr
Active forms: DNA-binding transcriptional dual regulator FNR

Regulated transcription units and genes:
- puuAP (promoter puuAp, sigma38): puuA, glutamate-putrescine ligase; ymjE, protein YmjE; puuP, putrescine:H+ symporter PuuP
    repressor, site attttacgctTTGATAACGAGCGGaaaacaaacc at 29.0 from the transcription start; weak evidence (automated inference based on similarity to consensus sequences; gene expression analysis). PMID 16857675
- ydeJ (promoter ydeJp, sigma70): ydeJ, PF02464 family protein YdeJ
    activator, site gtcctctcctTTGTGAGAAATCAAattaccgcgt at -404.5 from the transcription start; weak evidence (automated inference based on similarity to consensus sequences). PMID 16857675
- ybdN (promoter ybdNp, sigma70): ybdN, putative PAPS reductase/DUF3440 domain-containing protein YbdN
    activator, site atgagagtttTTGATATATAACTAcagacagcta at -26.5 from the transcription start; weak evidence (automated inference based on similarity to consensus sequences). PMID 16857675
    activator, site tcagcaggggTTGATGATATTCAAatggaaatag at -303.5 from the transcription start; weak evidence (automated inference based on similarity to consensus sequences). PMID 16857675
- iraM (promoter iraMp1): iraM, anti-adaptor protein IraM
    activator, site aaatctcattTTGTTTAACATCCAttgagattcc at -70.5 from the transcription start; weak evidence (automated inference based on similarity to consensus sequences). PMID 16857675
- fnrS (promoter fnrSp, sigma70): fnrS, small regulatory RNA FnrS
    activator, site gccgcaaagtTTGAGCGAAGTCAAtaaactctct at -42.5 from the transcription start; confirmed evidence (a person inferred or reviewed a computer inference of sequence function based on similarity to a consensus sequence.; binding of purified proteins; gene expression analysis; chip-seq evidence used in manual assertion). PMID 20075074, 23818864
- yfgF (promoter yfgFp): pdeF, cyclic di-GMP phosphodiesterase PdeF
    activator, site gttattttgtTTGATATATATCAAttggtacttt at -41.5 from the transcription start; confirmed evidence (a person inferred or reviewed a computer inference of sequence function based on similarity to a consensus sequence.; binding of purified proteins; gene expression analysis; chip-seq evidence used in manual assertion). PMID 20522491, 23818864
- gnd-gndA (promoter gndp, sigma70): gndA, heat shock-induced protein GndA; gnd, 6-phosphogluconate dehydrogenase, decarboxylating
    repressor; weak evidence (gene expression analysis). PMID 21272324
- fumC (promoter fumCp2, sigma38): fumC, fumarase C
    repressor; weak evidence (gene expression analysis). PMID 21272324
- soxR (promoter soxRp, sigma70): soxR, DNA-binding transcriptional dual regulator SoxR
    repressor; weak evidence (gene expression analysis). PMID 21272324
- soxS (promoter soxSp, sigma70): soxS, DNA-binding transcriptional dual regulator SoxS
    repressor; weak evidence (gene expression analysis). PMID 21272324
- nac (promoter nacp, sigma54): nac, DNA-binding transcriptional dual regulator Nac
    repressor; weak evidence (gene expression analysis). PMID 21272324
- glnK-amtB (promoter glnKp, sigma54): glnK, nitrogen regulatory protein PII-2; amtB, ammonium transporter
    activator; weak evidence (gene expression analysis). PMID 21272324
    repressor; weak evidence (gene expression analysis). PMID 21272324
- aspC (promoter aspCp): aspC, aspartate aminotransferase
    activator; weak evidence (gene expression analysis). PMID 21272324
    repressor; weak evidence (gene expression analysis). PMID 21272324
- glnD (promoter glnDp): glnD, protein-PII uridylyltransferase/uridylyl-removing enzyme
    activator; weak evidence (gene expression analysis). PMID 21272324
    repressor; weak evidence (gene expression analysis). PMID 21272324
- zwf (promoter zwfp, sigma70): zwf, NADP+-dependent glucose-6-phosphate dehydrogenase
    repressor; weak evidence (gene expression analysis). PMID 21272324
- gdhA (promoter gdhAp, sigma70): gdhA, glutamate dehydrogenase
    activator; weak evidence (gene expression analysis). PMID 21272324
- lpdA (promoter lpdAp, sigma70): lpd, lipoamide dehydrogenase
    activator; weak evidence (automated inference based on similarity to consensus sequences; gene expression analysis). PMID 12754220, 21272324
    repressor; weak evidence (automated inference based on similarity to consensus sequences; gene expression analysis). PMID 12754220, 21272324
- scpA-argK-scpBC: scpA, methylmalonyl-CoA mutase; argK, methylmalonyl-CoA mutase-interacting GTPase YgfD; scpB, methylmalonyl-CoA decarboxylase; scpC, propionyl-CoA:succinate CoA transferase
    activator; weak evidence (a person inferred or reviewed a computer inference of sequence function based on similarity to a consensus sequence.; gene expression analysis). PMID 12754220
- ycaC: ycaC, putative hydrolase YcaC
    repressor; weak evidence (a person inferred or reviewed a computer inference of sequence function based on similarity to a consensus sequence.; gene expression analysis). PMID 16377617
- gapC_1C_2: gapC, glyceraldehyde-3-phosphate dehydrogenase
    repressor; weak evidence (a person inferred or reviewed a computer inference of sequence function based on similarity to a consensus sequence.; gene expression analysis). PMID 12754220
- dpiBA (promoter dpiBp1): dpiB, sensor histidine kinase DpiB; dpiA, DNA-binding transcriptional dual regulator DpiA
    repressor, site gcgtgaaattTTGATTTATTTCACatagagttag at 45.5 from the transcription start; weak evidence (automated inference based on similarity to consensus sequences). PMID 22101843
- citCDEFXG (promoter citCp2): citC, citrate lyase synthetase; citD, citrate lyase acyl carrier protein; citE, citrate lyase β subunit; citF, citrate lyase α subunit; citX, apo-citrate lyase phosphoribosyl-dephospho-CoA transferase; citG, triphosphoribosyl-dephospho-CoA synthase
    repressor, site ctaactctatGTGAAATAAATCAAaatttcacgc at 11.5 from the transcription start; weak evidence (automated inference based on similarity to consensus sequences). PMID 22101843
- ydfZ: ydfZ, putative selenoprotein YdfZ
    activator; strong evidence (binding of purified proteins). PMID 22326866
- ompW (promoter ompWp): ompW, outer membrane protein W
    repressor, site tatttaaaaaTTGATTTAAATCACattaaccagg at -126.5 from the transcription start; confirmed evidence (automated inference based on similarity to consensus sequences; binding of purified proteins; gene expression analysis; chip-seq evidence used in manual assertion). PMID 27303386, 23818864
    activator, site aacttctaaaTTAATCCAGATCAAtaaagggtga at -81.5 from the transcription start; confirmed evidence (automated inference based on similarity to consensus sequences; a person inferred or reviewed a computer inference of sequence function based on similarity to a consensus sequence.; binding of purified proteins; gene expression analysis; chip-seq evidence used in manual assertion). PMID 16377617, 27303386, 23818864
- ravA-viaA (promoter ravAp, sigma38): ravA, regulatory ATPase RavA; viaA, protein ViaA
    activator, site tgcggccacaTTAACCTGGCTCAAagaaaaatac at -71.5 from the transcription start; confirmed evidence (a person inferred or reviewed a computer inference of sequence function based on similarity to a consensus sequence.; binding of purified proteins; site mutation; gene expression analysis; chip-seq evidence used in manual assertion). PMID 27979649, 23818864
    activator, site cgggcaatgaTTGCTTATTATCAGtgctcataga at -201.5 from the transcription start; confirmed evidence (a person inferred or reviewed a computer inference of sequence function based on similarity to a consensus sequence.; binding of purified proteins; site mutation; gene expression analysis). PMID 27979649
- adhE: adhE, fused acetaldehyde-CoA dehydrogenase and Fe-dependent alcohol dehydrogenasealdehyde/alcohol dehydrogenase AdhE
    activator, site caaatcatacTACAATTTATTAACTgttagctata at -297.0 from the first gene; strong evidence (automated inference based on sequence pattern discovery; high-throughput chip-chip evidence; high-throughput expression microarray evidence; chip-seq evidence used in manual assertion). PMID 24699140, 23818864
- arcA: arcA, DNA-binding transcriptional dual regulator ArcA
    activator, site cgatgatttcATCAAACTGTTAACGtgctacaatt at -313.0 from the first gene; strong evidence (automated inference based on sequence pattern discovery; high-throughput chip-chip evidence; high-throughput expression microarray evidence; chip-seq evidence used in manual assertion). PMID 24699140, 23818864
    activator, site attcaccacgTTTATTAGTTGTATGatgcaactag at -390.0 from the first gene; strong evidence (automated inference based on sequence pattern discovery; high-throughput chip-chip evidence; high-throughput expression microarray evidence). PMID 24699140
- aroP: aroP, aromatic amino acid:H+ symporter AroP
    activator, site ggagttttttAACGATTATTAAACTataaaaatcc at -325.0 from the first gene; strong evidence (automated inference based on sequence pattern discovery; high-throughput chip-chip evidence; high-throughput expression microarray evidence). PMID 24699140
    activator, site tatataacgtTTCAAAGTTGTAACTatgcacaaat at -379.0 from the first gene; strong evidence (automated inference based on sequence pattern discovery; high-throughput chip-chip evidence; high-throughput expression microarray evidence; chip-seq evidence used in manual assertion). PMID 24699140, 23818864
    activator, site acgctaaagtAACAAAGTATTCACCttatgtccat at -464.0 from the first gene; strong evidence (automated inference based on sequence pattern discovery; high-throughput chip-chip evidence; high-throughput expression microarray evidence; chip-seq evidence used in manual assertion). PMID 24699140, 23818864
    activator, site ttctttgatgTAAACAAATTAATACaacaaacgga at -79.0 from the first gene; strong evidence (automated inference based on sequence pattern discovery; high-throughput chip-chip evidence; high-throughput expression microarray evidence). PMID 24699140
- cydA: cydA, cytochrome bd-I subunit 1
    repressor, site tgagtttttaTTAACATGTTTGCAAcctttcttta at -145.0 from the first gene; strong evidence (automated inference based on sequence pattern discovery; high-throughput chip-chip evidence; high-throughput expression microarray evidence). PMID 24699140
    repressor, site gattttgcggCGTAATATATACGTGggatcaattt at -179.0 from the first gene; strong evidence (automated inference based on sequence pattern discovery; high-throughput chip-chip evidence; high-throughput expression microarray evidence; chip-seq evidence used in manual assertion). PMID 24699140, 23818864
    repressor, site tgtcactaaaGTTACCTTATTGAAAcatgattaac at -380.0 from the first gene; strong evidence (automated inference based on sequence pattern discovery; high-throughput chip-chip evidence; high-throughput expression microarray evidence). PMID 24699140
    repressor, site tcacacatttTAAACATAAATGTCActaaagttac at -400.0 from the first gene; strong evidence (automated inference based on sequence pattern discovery; high-throughput chip-chip evidence; high-throughput expression microarray evidence). PMID 24699140
    repressor, site agccttataaCTCACACATTTTAAAcataaatgtc at -411.0 from the first gene; strong evidence (automated inference based on sequence pattern discovery; high-throughput chip-chip evidence; high-throughput expression microarray evidence). PMID 24699140
- fdnG: fdnG, formate dehydrogenase N subunit α
    activator, site gctgaattttATAGCATTTTTTTAActggcctgtc at -178.0 from the first gene; strong evidence (automated inference based on sequence pattern discovery; high-throughput chip-chip evidence; high-throughput expression microarray evidence; chip-seq evidence used in manual assertion). PMID 24699140, 23818864
- fnr: fnr, DNA-binding transcriptional dual regulator FNR
    activator, site aacttaagggTTTTCAAATAGATAGacatatattt at -122.0 from the first gene; strong evidence (automated inference based on sequence pattern discovery; high-throughput chip-chip evidence; high-throughput expression microarray evidence; chip-seq evidence used in manual assertion). PMID 24699140, 23818864
- focA: focA, formate channel FocA
    activator, site ttatttggatAATCAAATATTTACTccgtatttgc at -134.0 from the first gene; strong evidence (automated inference based on sequence pattern discovery; high-throughput chip-chip evidence; high-throughput expression microarray evidence; chip-seq evidence used in manual assertion). PMID 24699140, 23818864
    activator, site atgctcccttTTAATTAACTGTTTTagcggaggat at -212.0 from the first gene; strong evidence (automated inference based on sequence pattern discovery; high-throughput chip-chip evidence; high-throughput expression microarray evidence). PMID 24699140
    activator, site aattataaggTTAAATATCGGTAATttgtatttaa at -281.0 from the first gene; strong evidence (automated inference based on sequence pattern discovery; high-throughput chip-chip evidence; high-throughput expression microarray evidence). PMID 24699140
    activator, site aaaataattgTAATTATAAGGTTAAatatcggtaa at -292.0 from the first gene; strong evidence (automated inference based on sequence pattern discovery; high-throughput chip-chip evidence; high-throughput expression microarray evidence). PMID 24699140
    activator, site tttgcattaaTAAAATAATTGTAATtataaggtta at -303.0 from the first gene; strong evidence (automated inference based on sequence pattern discovery; high-throughput chip-chip evidence; high-throughput expression microarray evidence). PMID 24699140
- garD: garD, galactarate dehydratase
    activator, site tgagaccaggTCCTCATTTTAATAAcccctggctg at -32.0 from the first gene; strong evidence (automated inference based on sequence pattern discovery; high-throughput chip-chip evidence; high-throughput expression microarray evidence; chip-seq evidence used in manual assertion). PMID 24699140, 23818864
- katG: katG, catalase/hydroperoxidase HPI
    activator, site tcacacagtgATCACAAATTTTAAAcagagcacaa at -290.0 from the first gene; strong evidence (automated inference based on sequence pattern discovery; high-throughput chip-chip evidence; high-throughput expression microarray evidence). PMID 24699140
    activator, site ggttcgacctGGTTTATAAATAGTGtggcttttgt at -330.0 from the first gene; strong evidence (automated inference based on sequence pattern discovery; high-throughput chip-chip evidence; high-throughput expression microarray evidence). PMID 24699140
- metV: metV, tRNA-initiator Met(CAU)
    activator, site ccgtgatcggGGTAAAAAAAAGGTTgcatgaaaac at -267.0 from the first gene; strong evidence (automated inference based on sequence pattern discovery; high-throughput chip-chip evidence; high-throughput expression microarray evidence; chip-seq evidence used in manual assertion). PMID 24699140, 23818864
- mltA: mltA, membrane-bound lytic murein transglycosylase A
    activator, site gttttcatgcAACCTTTTTTTTACCccgatcacgg at -162.0 from the first gene; strong evidence (automated inference based on sequence pattern discovery; high-throughput chip-chip evidence; high-throughput expression microarray evidence; chip-seq evidence used in manual assertion). PMID 24699140, 23818864
- msrB: msrB, methionine sulfoxide reductase B
    repressor, site tatttgttagTGAATAAAAGGTTGCctgtaaaatt at -311.0 from the first gene; strong evidence (automated inference based on sequence pattern discovery; high-throughput chip-chip evidence; high-throughput expression microarray evidence; chip-seq evidence used in manual assertion). PMID 24699140, 23818864
    repressor, site ccagttggtgTTAATGTTTTGTTAGaatcagtcac at -53.0 from the first gene; strong evidence (automated inference based on sequence pattern discovery; high-throughput chip-chip evidence; high-throughput expression microarray evidence). PMID 24699140
    repressor, site gaaatcaacgGTTGAAAAAACGATTcagcaactta at 416.0 from the first gene; strong evidence (automated inference based on sequence pattern discovery; high-throughput chip-chip evidence; high-throughput expression microarray evidence). PMID 24699140
- narG: narG, nitrate reductase A subunit α
    activator, site aattatatagAGTAAAATATTTGATtatcctttgc at -385.0 from the first gene; strong evidence (automated inference based on sequence pattern discovery; high-throughput chip-chip evidence; high-throughput expression microarray evidence). PMID 24699140
- narK: narK, nitrate:nitrite antiporter NarK
    activator, site taaagttatcTTATCGTTTGATTTacatcaaatt at -73.5 from the first gene; strong evidence (automated inference based on sequence pattern discovery; high-throughput chip-chip evidence; a person inferred or reviewed a computer inference of sequence function based on similarity to a consensus sequence.; binding of cellular extracts; high-throughput expression microarray evidence; chip-seq evidence used in manual assertion). PMID 24699140, 23818864
- pykA: pykA, pyruvate kinase 2
    activator, site tggttgtttcAGTCAACGGAGTATTacatgtccag at -10.0 from the first gene; strong evidence (automated inference based on sequence pattern discovery; high-throughput chip-chip evidence; high-throughput expression microarray evidence). PMID 24699140
- thrA: thrA, fused aspartate kinase/homoserine dehydrogenase 1
    activator, site gccgtgagtaAATTAAAATTTTATTgacttaggtc at -232.0 from the first gene; strong evidence (automated inference based on sequence pattern discovery; high-throughput chip-chip evidence; high-throughput expression microarray evidence; chip-seq evidence used in manual assertion). PMID 24699140, 23818864
- ung: ung, uracil-DNA glycosylase
    activator, site gcggccaattGGTAAAACCATTGTTgcttgagtgt at -244.0 from the first gene; strong evidence (automated inference based on sequence pattern discovery; high-throughput chip-chip evidence; high-throughput expression microarray evidence; chip-seq evidence used in manual assertion). PMID 24699140, 23818864
- ortT: ortT, orphan toxin OrtT
    activator, site gtcattgcccATATGAACGAATTATtaatcgccct at 330.0 from the first gene; strong evidence (automated inference based on sequence pattern discovery; high-throughput chip-chip evidence; high-throughput expression microarray evidence). PMID 24699140
- ydfO: ydfO, Qin prophage; DUF1398 domain-containing protein YdfO
    activator, site ctgcatcaacTTAACGTAAAAACAActtcagacaa at -343.0 from the first gene; strong evidence (automated inference based on sequence pattern discovery; high-throughput chip-chip evidence; high-throughput expression microarray evidence; chip-seq evidence used in manual assertion). PMID 24699140, 23818864
- yfcZ: yfcZ, DUF406 domain-containing protein YfcZ
    activator, site ttggctaaatGTAAAAAAATGGTTAagactatgat at 406.0 from the first gene; strong evidence (automated inference based on sequence pattern discovery; high-throughput chip-chip evidence; high-throughput expression microarray evidence). PMID 24699140
- yffS: yffS, CPZ-55 prophage; uncharacterized protein YffS
    activator, site attgcgaataGCAACAACTAAACAAccaatacacc at -134.0 from the first gene; strong evidence (automated inference based on sequence pattern discovery; high-throughput chip-chip evidence; high-throughput expression microarray evidence; chip-seq evidence used in manual assertion). PMID 24699140, 23818864
    activator, site gttgttgctgATAACATCCTGGTAAaataccattt at -280.0 from the first gene; strong evidence (automated inference based on sequence pattern discovery; high-throughput chip-chip evidence; high-throughput expression microarray evidence). PMID 24699140
- grcA: grcA, stress-induced alternate pyruvate formate-lyase subunit
    activator, site acactcaagcAACAATGGTTTTACCaattggccgc at -61.0 from the first gene; strong evidence (automated inference based on sequence pattern discovery; high-throughput chip-chip evidence; high-throughput expression microarray evidence; chip-seq evidence used in manual assertion). PMID 24699140, 23818864
- yibN: yibN, putative sulfurtransferase YibN
    activator, site tttagaaaccAACATTGCGACAACCtcatactcaa at -242.0 from the first gene; strong evidence (automated inference based on sequence pattern discovery; high-throughput chip-chip evidence; high-throughput expression microarray evidence; chip-seq evidence used in manual assertion). PMID 24699140, 23818864
- bidA: bidA, dethiobiotin synthetase BidA
    activator, site tgttgcagggTTAACATTTTTTAACtgttctacca at -121.0 from the first gene; strong evidence (automated inference based on sequence pattern discovery; high-throughput chip-chip evidence; high-throughput expression microarray evidence; chip-seq evidence used in manual assertion). PMID 24699140, 23818864
    activator, site ctaccaaaatTTGCGCTATCTCAAtttgggccag at -92.5 from the first gene; strong evidence (binding of purified proteins; high-throughput expression microarray evidence; chip-seq evidence used in manual assertion). PMID 34597430, 23818864
- gltBDF (promoter gltBp2, sigma38): gltB, glutamate synthase subunit GltB; gltD, glutamate synthase subunit GltD; gltF, periplasmic protein GltF
    repressor, site agcttgccatTTGACCTGTATCAGctttcccgat at -26.5 from the transcription start; strong evidence (automated inference based on similarity to consensus sequences; gene expression analysis; chip-seq evidence used in manual assertion). PMID 16377617, 21272324, 23818864
- pstSCA (promoter pstSp2, sigma38): pstS, phosphate ABC transporter periplasmic binding protein; pstC, phosphate ABC transporter membrane subunit PstC; pstA, phosphate ABC transporter membrane subunit PstA
    activator; weak evidence (automated inference based on similarity to consensus sequences; gene expression analysis). PMID 12754220
- iraD (promoter idlPp, sigma70): idlP, iraD leader peptide; iraD, anti-adaptor protein IraD
    activator; weak evidence (automated inference based on similarity to consensus sequences; gene expression analysis). PMID 16377617
- pdhR-aceEF-lpdA (promoter pdhRp2, sigma38): pdhR, DNA-binding transcriptional dual regulator PdhR; aceE, pyruvate dehydrogenase E1 component; aceF, pyruvate dehydrogenase E2 subunit; lpd, lipoamide dehydrogenase
    repressor, site gcacagtttcATGATTTCAATCAAaacctgtatg at -50.5 from the transcription start; strong evidence (binding of cellular extracts; automated inference based on similarity to consensus sequences; gene expression analysis; chip-seq evidence used in manual assertion). PMID 12754220, 16377617, 8057842, 23818864
    activator, site gcacagtttcATGATTTCAATCAAaacctgtatg at -50.5 from the transcription start; strong evidence (binding of cellular extracts; automated inference based on similarity to consensus sequences; gene expression analysis; chip-seq evidence used in manual assertion). PMID 12754220, 16377617, 8057842, 23818864
- frdABCD (promoter frdAp2, sigma38): frdA, fumarate reductase flavoprotein subunit; frdB, fumarate reductase [Fe-S] protein; frdC, fumarate reductase membrane protein FrdC; frdD, fumarate reductase membrane protein FrdD
    activator, site actaaaaaaaTCGATCTCGTCAAAtttcagactt at -45.5 from the transcription start; strong evidence (binding of cellular extracts; gene expression analysis; chip-seq evidence used in manual assertion). PMID 14996819, 15988767, 3298218, 8437517, 23818864
- ynfEFGH-dmsD (promoter ynfEp2, sigma38): ynfE, putative selenate reductase YnfE; ynfF, putative selenate reductase YnfF; ynfG, putative oxidoreductase YnfG; ynfH, putative menaquinol dehydrogenase; dmsD, redox enzyme maturation protein DmsD
    activator, site tacccttctaTTGATATGGATTAAtaattcttaa at -40.5 from the transcription start; confirmed evidence (automated inference based on similarity to consensus sequences; binding of purified proteins; site mutation; gene expression analysis; chip-seq evidence used in manual assertion). PMID 15659690, 16377617, 19251855, 23818864
- aceEF (promoter aceEp2, sigma38): aceE, pyruvate dehydrogenase E1 component; aceF, pyruvate dehydrogenase E2 subunit
    repressor; weak evidence (gene expression analysis). PMID 15988767, 8057842
- gadAX (promoter gadAp2, sigma38): gadA, glutamate decarboxylase A; gadX, DNA-binding transcriptional dual regulator GadX
    repressor, site ttattgccttCAAATAAATTTAAGgagttcgaaa at 11.5 from the transcription start; weak evidence (automated inference based on similarity to consensus sequences; gene expression analysis). PMID 16377617
- malPQ (promoter malPp, sigma70): malP, maltodextrin phosphorylase; malQ, 4-α-glucanotransferase
    activator, site ttgcattgatTTGATGCTAATCCTgtggtttgca at -127.5 from the transcription start; weak evidence (automated inference based on similarity to consensus sequences; gene expression analysis). PMID 16377617
- narGHJI (promoter narGp, sigma70): narG, nitrate reductase A subunit α; narH, nitrate reductase A subunit β; narJ, nitrate reductase 1 molybdenum cofactor assembly chaperone; narI, nitrate reductase A subunit γ
    activator, site cccatcactcTTGATCGTTATCAAttcccacgct at -41.5 from the transcription start; confirmed evidence (binding of purified proteins; a person inferred or reviewed a computer inference of sequence function based on similarity to a consensus sequence.; site mutation; gene expression analysis; chip-seq evidence used in manual assertion). PMID 11115116, 8577745, 23818864, 2677602, 3138237
- narK (promoter narKp1, sigma70): narK, nitrate:nitrite antiporter NarK; narS, putative small regulatory RNA NarS
    activator, site actatgggtaATGATAAATATCAAtgatagataa at -79.5 from the transcription start; confirmed evidence (binding of cellular extracts; site mutation; gene expression analysis; chip-seq evidence used in manual assertion). PMID 1735706, 23818864
    activator, site atcttatcgtTTGATTTACATCAAattgccttta at -41.5 from the transcription start; confirmed evidence (automated inference based on sequence pattern discovery; high-throughput chip-chip evidence; binding of purified proteins; binding of cellular extracts; site mutation; high-throughput expression microarray evidence; chip-seq evidence used in manual assertion). PMID 24699140, 8577745, 23818864, 1474901
- nirBDC-cysG (promoter nirBp, sigma70): nirB, nitrite reductase (NADH) large subunit; nirD, nitrite reductase (NADH) small subunit; nirC, nitrite transporter NirC; cysG, siroheme synthase
    activator, site aaaggtgaatTTGATTTACATCAAtaagcggggt at -41.5 from the transcription start; confirmed evidence (binding of purified proteins; a person inferred or reviewed a computer inference of sequence function based on similarity to a consensus sequence.; site mutation; gene expression analysis; chip-seq evidence used in manual assertion). PMID 15225315, 18757534, 2677602, 2845227, 8437517, 23818864
- fnr (promoter fnrp, sigma70): fnr, DNA-binding transcriptional dual regulator FNR
    repressor, site gatgttaaaaTTGACAAATATCAAttacggcttg at -0.5 from the transcription start; confirmed evidence (a person inferred or reviewed a computer inference of sequence function based on similarity to a consensus sequence.; binding of purified proteins; binding of cellular extracts; gene expression analysis; chip-seq evidence used in manual assertion). PMID 17293415, 23818864, 2677602
- frdABCD (promoter frdAp, sigma70): frdA, fumarate reductase flavoprotein subunit; frdB, fumarate reductase [Fe-S] protein; frdC, fumarate reductase membrane protein FrdC; frdD, fumarate reductase membrane protein FrdD
    activator, site actaaaaaaaTCGATCTCGTCAAAtttcagactt at -45.5 from the transcription start; strong evidence (binding of cellular extracts; gene expression analysis; chip-seq evidence used in manual assertion). PMID 14996819, 15988767, 3298218, 8437517, 23818864
- glpABC (promoter glpAp, sigma70): glpA, anaerobic glycerol-3-phosphate dehydrogenase subunit A; glpB, anaerobic glycerol-3-phosphate dehydrogenase subunit B; glpC, anaerobic glycerol-3-phosphate dehydrogenase subunit C
    activator, site atgagcgaatATGCGCGAAATCAAacaattcatg at -0.5 from the transcription start; weak evidence (a person inferred or reviewed a computer inference of sequence function based on similarity to a consensus sequence.; gene expression analysis). PMID 2403539, 6363389, 1521763, 9179845
    activator, site gttcaaaatgACGCATGAAATCACgtttcacttt at -40.5 from the transcription start; weak evidence (automated inference based on similarity to consensus sequences; gene expression analysis). PMID 2403539, 6363389, 1521763, 9179845
- glpTQ (promoter glpTQp, sigma70): glpT, sn-glycerol 3-phosphate:phosphate antiporter; glpQ, glycerophosphoryl diester phosphodiesterase GlpQ
    activator, site catgaattgtTTGATTTCGCGCATattcgctcat at -131.5 from the transcription start; weak evidence (a person inferred or reviewed a computer inference of sequence function based on similarity to a consensus sequence.; gene expression analysis). PMID 1521763, 6363389, 9179845
    activator, site aaagtgaaacGTGATTTCATGCGTcattttgaac at -91.5 from the transcription start; weak evidence (automated inference based on similarity to consensus sequences; gene expression analysis). PMID 6363389, 1521763, 9179845
- katG (promoter katGp, sigma70): katG, catalase/hydroperoxidase HPI
    activator, site atcaaaaaagCTTAATTAAGATCAatttgatcta at -112.5 from the transcription start; strong evidence (automated inference based on similarity to consensus sequences; gene expression analysis; chip-seq evidence used in manual assertion). PMID 16377617, 23818864
    activator, site taagatcaatTTGATCTACATCTCtttaaccaac at -96.5 from the transcription start; strong evidence (automated inference based on similarity to consensus sequences; automated inference based on sequence pattern discovery; high-throughput chip-chip evidence; gene expression analysis; high-throughput expression microarray evidence; chip-seq evidence used in manual assertion). PMID 16377617, 24699140, 23818864
- dmsABC (promoter dmsAp1, sigma70): dmsA, dimethyl sulfoxide reductase subunit A; dmsB, dimethyl sulfoxide reductase subunit B; dmsC, dimethyl sulfoxide reductase subunit C
    activator, site ttgtctccctTTGATACCGAACAAtaattactcc at -41.5 from the transcription start; confirmed evidence (binding of purified proteins; site mutation; binding of cellular extracts; gene expression analysis; chip-seq evidence used in manual assertion). PMID 11115116, 12079504, 8577745, 23818864, 8437517
- nikABCDER (promoter nikAp1): nikA, Ni(2+) ABC transporter periplasmic binding protein; nikB, Ni(2+) ABC transporter membrane subunit NikB; nikC, Ni(2+) ABC transporter membrane subunit NikC; nikD, Ni(2+) ABC transporter ATP binding subunit NikD; nikE, Ni(2+) ABC transporter ATP binding subunit NikE; nikR, DNA-binding transcriptional repressor NikR
    activator, site tgcccatctaTTGATCCAGAACAGgtaatcagta at -40.5 from the transcription start; confirmed evidence (a person inferred or reviewed a computer inference of sequence function based on similarity to a consensus sequence.; site mutation; gene expression analysis; chip-seq evidence used in manual assertion). PMID 10595554, 7934931, 23818864
- hmp (promoter hmpp, sigma38): hmp, nitric oxide dioxygenase
    repressor, site taagatgcatTTGAGATACATCAAttaagatgca at 5.5 from the transcription start; confirmed evidence (binding of purified proteins; site mutation; a person inferred or reviewed a computer inference of sequence function based on similarity to a consensus sequence.; gene expression analysis). PMID 12093725, 8808940, 9197421
- hyfABCDEFGHIJR-focB (promoter hyfAp, sigma54): hyfA, hydrogenase 4 component A; hyfB, hydrogenase 4 component B; hyfC, hydrogenase 4 component C; hyfD, hydrogenase 4 component D; hyfE, hydrogenase 4 component E; hyfF, hydrogenase 4 component F; hyfG, hydrogenase 4 catalytic subunit HyfG; hyfH, hydrogenase 4 component H; hyfI, hydrogenase 4 catalytic subunit HyfI; hyfJ, putative hydrogenase 4 assembly protein; hyfR, DNA-binding transcriptional activator HyfR; focB, formate channel FocB
    repressor, site aatccattttTTGCTGAACGTTAAtgaccatcat at -105.5 from the transcription start; weak evidence (a person inferred or reviewed a computer inference of sequence function based on similarity to a consensus sequence.; gene expression analysis). PMID 14702328
- napFDAGHBC-ccmABCDEFGH (promoter napFp1, sigma70): napF, ferredoxin-type protein; napD, NapA signal peptide-binding chaperone NapD; napA, periplasmic nitrate reductase subunit NapA; napG, ferredoxin-type protein NapG; napH, ferredoxin-type protein NapH; napB, periplasmic nitrate reductase cytochrome c550 protein; napC, menaquinol—cytochrome c reductase NapC; ccmA, cytochrome c maturation protein A; ccmB, cytochrome c maturation protein B; ccmC, cytochrome c maturation protein C; ccmD, cytochrome c maturation protein D; ccmE, periplasmic heme chaperone; ccmF, holocytochrome c synthase CcmF component; ccmG, thiol:disulfide oxidoreductase CcmG; ccmH, holocytochrome c synthase CcmH component
    activator, site cgccactcttTTGATCCTGCTACAggttttaccc at -64.5 from the transcription start; confirmed evidence (a person inferred or reviewed a computer inference of sequence function based on similarity to a consensus sequence.; site mutation; gene expression analysis; chip-seq evidence used in manual assertion). PMID 13129959, 9696769, 23818864
- dcuB-fumB (promoter dcuBp1, sigma70): dcuB, anaerobic C4-dicarboxylate transporter DcuB; fumB, fumarase B
    activator, site ctgaaaacagTTCATACAAAACAGaacgtgactg at -45.5 from the transcription start; weak evidence (a person inferred or reviewed a computer inference of sequence function based on similarity to a consensus sequence.; gene expression analysis). PMID 9852003, 14996819
- acnA (promoter acnAp2, sigma70): acnA, aconitate hydratase 1
    repressor, site tttatcaattTGGGTTGTTATCAAatcgttacgc at -40.5 from the transcription start; weak evidence (a person inferred or reviewed a computer inference of sequence function based on similarity to a consensus sequence.; gene expression analysis). PMID 9421904
- adhE (promoter adhEp2, sigma38): adhE, fused acetaldehyde-CoA dehydrogenase and Fe-dependent alcohol dehydrogenasealdehyde/alcohol dehydrogenase AdhE
    activator, site ttgcaaaaatTTGATTTGGATCACgtaatcagta at -42.5 from the transcription start; strong evidence (a person inferred or reviewed a computer inference of sequence function based on similarity to a consensus sequence.; gene expression analysis; chip-seq evidence used in manual assertion). PMID 10601216, 23818864
- hlyE (promoter hlyEp): hlyE, hemolysin E
    activator, site taaacattgtTTGATATTTATCATattaatagaa at -61.5 from the transcription start; strong evidence (binding of purified proteins; gene expression analysis). PMID 11053378, 14996792
- gadAX (promoter gadAp, sigma70): gadA, glutamate decarboxylase A; gadX, DNA-binding transcriptional dual regulator GadX
    repressor, site ttattgccttCAAATAAATTTAAGgagttcgaaa at 11.5 from the transcription start; weak evidence (automated inference based on similarity to consensus sequences; gene expression analysis). PMID 16377617
- garPLRK-rnpB (promoter garPp, sigma70): garP, galactarate/D-glucarate transporter GarP; garL, α-dehydro-β-deoxy-D-glucarate aldolase; garR, tartronate semialdehyde reductase; garK, glycerate 2-kinase 1; rnpB, RNase P catalytic RNA component
    activator; weak evidence (automated inference based on similarity to consensus sequences; gene expression analysis). PMID 16377617
- rplM-rpsI (promoter rplMp): rplM, 50S ribosomal subunit protein L13; rpsI, 30S ribosomal subunit protein S9
    repressor; weak evidence (automated inference based on similarity to consensus sequences; gene expression analysis). PMID 12754220
